RHEA:37295: L-alanyl-L-threonine(out) + ATP + H2O = L-alanyl-L-threonine(in) + ADP + phosphate + H(+)

Left side:
- L-alanyl-L-threonine [Ala-Thr zwitterion] (outside): CHEBI:74390; formula C7H14N2O4, charge 0; SMILES C[C@H]([NH3+])C(=O)N[C@H](C(=O)[O-])[C@@H](C)O
- ATP [ATP(4−)]: CHEBI:30616; formula C10H12N5O13P3, charge -4; SMILES Nc1ncnc2c1ncn2[C@@H]1O[C@H](COP(=O)([O-])OP(=O)([O-])OP(=O)([O-])[O-])[C@@H](O)[C@H]1O
- H2O [water]: CHEBI:15377; formula H2O, charge 0; SMILES O
Right side:
- L-alanyl-L-threonine [Ala-Thr zwitterion] (inside): CHEBI:74390; formula C7H14N2O4, charge 0; SMILES C[C@H]([NH3+])C(=O)N[C@H](C(=O)[O-])[C@@H](C)O
- ADP [ADP(3−)]: CHEBI:456216; formula C10H12N5O10P2, charge -3; SMILES Nc1ncnc2c1ncn2[C@@H]1O[C@H](COP(=O)([O-])OP(=O)([O-])[O-])[C@@H](O)[C@H]1O
- phosphate [hydrogenphosphate]: CHEBI:43474; formula HO4P, charge -2; SMILES O=P([O-])([O-])O
- H(+) [hydron]: CHEBI:15378; formula H, charge 1; SMILES [H+]
Reaction SMILES (left to right): C[C@H]([NH3+])C(=O)N[C@H](C(=O)[O-])[C@@H](C)O.NC1=NC=NC2=C1N=CN2[C@@H]1O[C@H](COP(=O)([O-])OP(=O)([O-])OP(=O)([O-])[O-])[C@@H](O)[C@H]1O.[H]O[H]>>C[C@H]([NH3+])C(=O)N[C@H](C(=O)[O-])[C@@H](C)O.NC1=NC=NC2=C1N=CN2[C@@H]1O[C@H](COP(=O)([O-])OP(=O)([O-])[O-])[C@@H](O)[C@H]1O.O=P([O-])([O-])O.[H+]
Status: approved, transport across a membrane, chemically balanced.

Literature: PMID:18667554
